TFAP4 (transcription factor AP-4)
Homo sapiens, TRRUST v2

Content: regulatory links found by sentence-based text mining and checked by hand

Activated targets (2):
- CDKN1A (cyclin dependent kinase inhibitor 1A): PMID 19270520
- SALL2 (spalt like transcription factor 2): PMID 21228219

Repressed targets (2):
- MDM2 (MDM2 proto-oncogene): PMID 19505873
- PPP2R2B (protein phosphatase 2 regulatory subunit Bbeta): PMID 20533062

Targets, direction not stated (3):
- MUC4 (mucin 4, cell surface associated): PMID 11418607
- CLCN5 (Cl-/H+ antiporter 5): PMID 15086899
- IFNG (interferon gamma): PMID 12836278
